Organism: Bacillus subtilis 168
Source: SubtiWiki

Genes in order:
1. yyzF (BSU_40239): unknown
2. yydA (BSU_40230)
3. yydB (BSU_40220): unknown
4. yydC (BSU_40210): unknown
5. yydD (BSU_40200): unknown

Operon: yyzF->yydD operon
